Neutrophil chemotaxis
Atlas of Inflammation Resolution. Organism: Homo sapiens.

Interactions:
1. CXCL1 activates CXCR2 [neutrophils] (PMID 2970963, 22633458)
2. CXCR2 [neutrophils] => G proteins [neutrophils] (PMID 24218476)
3. CXCR2 [neutrophils] activates neutrophil response [neutrophils]
4. G proteins [neutrophils] activates GNA [neutrophils] (PMID 26635408, 31292161)
5. G proteins [neutrophils] activates s157 [neutrophils] (PMID 26635408, 31292161)
6. G proteins [neutrophils] activates Rho family GTPases (RAC1, CDC42, RAC2, RAC3) [neutrophils] (PMID 15992538)
7. GNA [neutrophils] inhibits cyclic AMP [neutrophils] (PMID 31096719)
8. s157 [neutrophils] activates s310 [neutrophils]
9. PIP2 [neutrophils] activates IP3 [neutrophils] (catalysed by s310 [neutrophils]; PMID 31292161)
10. PIP2 [neutrophils] activates DAG [neutrophils] (catalysed by s310 [neutrophils]; PMID 31292161)
11. IP3 [neutrophils] activates Ca2+ [neutrophils] (PMID 7511641)
12. Ca2+ [neutrophils] may activate cell motility [neutrophils] (PMID 15992538)
13. Ca2+ [neutrophils] => PRKCA:Ca:4xPS [neutrophils] (transport)
14. PRKCA:Ca:4xPS [neutrophils] activates regulation of actin cytoskeleton reorganization [neutrophils]
15. DAG [neutrophils] activates protein kinases C [neutrophils]
16. protein kinases C [neutrophils] may activate regulation of acute inflammatory response [neutrophils]
17. Rho family GTPases (RAC1, CDC42, RAC2, RAC3) [neutrophils] activates WASP family (WASF2, WASF3, WASF1, WAS) [neutrophils] (PMID 15992538)
18. Rho family GTPases (RAC1, CDC42, RAC2, RAC3) [neutrophils] activates PAK1 [neutrophils] (PMID 15992538)
19. WASP family (WASF2, WASF3, WASF1, WAS) [neutrophils] activates ARPC [neutrophils] (PMID 15992538)
20. ARPC [neutrophils] may activate regulation of actin cytoskeleton reorganization [neutrophils] (PMID 15992538)
21. PAK1 [neutrophils] activates LIMK1 [neutrophils] (PMID 15992538)
22. LIMK1 [neutrophils] may activate regulation of actin cytoskeleton reorganization [neutrophils] (PMID 15992538)
23. CXCL2 activates CXCR2 [neutrophils] (PMID 2078213, 22633458)
24. CXCL3 activates CXCR2 [neutrophils] (PMID 22633458)
25. CXCL5 activates CXCR2 [neutrophils] (PMID 22633458)
26. CXCL8 => CXCR1 [neutrophils] (PMID 22633458, 24218476)
27. CXCL8 activates CXCR2 [neutrophils] (PMID 22633458)
28. CXCR1 [neutrophils] => G proteins [neutrophils] (PMID 24218476)
29. CXCR1 [neutrophils] activates neutrophil response [neutrophils]
30. ATP [neutrophils] => cyclic AMP [neutrophils] (PMID 26635408)
31. CCL19 => CCRL2 [neutrophils] (PMID 20002784)
32. CCRL2 [neutrophils] may activate G proteins [neutrophils] (PMID 15992538)
33. CCRL2 [neutrophils] activates neutrophil response [neutrophils]
34. CXCL17 => GPR35 [neutrophils] (PMID 25411203)
35. GPR35 [neutrophils] activates G proteins [neutrophils] (PMID 16754668)
36. GPR35 [neutrophils] activates neutrophil response [neutrophils]
37. kynurenic acid => GPR35 [neutrophils] (PMID 16754668)
38. CXCL6 => CXCR1 [neutrophils] (PMID 22633458, 24218476)
39. CXCL6 activates CXCR2 [neutrophils] (PMID 22633458)
40. CXCL7 => CXCR1 [neutrophils] (PMID 22633458, 24218476)
41. MIF activates CXCR2 [neutrophils] (PMID 22633458)

Genes: CXCL1, CXCL2, CXCL3, CXCL5, CXCL8, PLCG1, PLCG2, PRKCA, WASF2, WASF3, WASF1, WAS, RAC1, CDC42, RAC2, RAC3, ACTR2, ACTR3, PAK1, LIMK1, CCL19, CXCL17, CXCL6, PPBP, MIF

Small molecules and drugs: cyclic AMP, ATP, PIP2, DAG, IP3, Ca2+, 4xPS, kynurenic acid

Outcomes and processes: regulation of acute inflammatory response, cell motility, regulation of actin cytoskeleton reorganization, neutrophil response